Ultra-long-chain di-unsaturated trans-2-enoyl-[acyl-carrier protein]
KEGG compound C22872
Also called: Ultra-long-chain di-unsaturated trans-2-enoyl-[acp]

## Properties
  Formula: C5H6OSR(R1)

## Reactions
  Ultra-long-chain di-unsaturated (3R)-3-hydroxyacyl-[acyl-carrier protein] <=> Ultra-long-chain di-unsaturated trans-2-enoyl-[acyl-carrier protein] + H2O (R13272, EC 4.2.1.-)
  Ultra-long-chain di-unsaturated acyl-[acyl-carrier protein] + NAD+ <=> Ultra-long-chain di-unsaturated trans-2-enoyl-[acyl-carrier protein] + NADH + H+ (R13273, EC 1.3.1.118)

## Pathways
  Mycolic acid biosynthesis (map00074)
  Metabolic pathways (map01100)
  Biosynthesis of secondary metabolites (map01110)

## Modules
  Meromycolic acid biosynthesis, initiation and elongation FAS II (KasA and KasB) (M00886)

## Comment
  Generic compound in reaction hierarchy
  S-R = acyl-carrier protein
  R1 = di-unsaturated ultra-long-chain

## Cross-references
  PubChem: 497620224
